2-(3-cyano-6-methoxyquinolin-2-ylthio)-N-(2-methoxy-5-methylphenyl)acetamide
Danio rerio, Comparative Toxicogenomics Database, MeSH C584749

Effects on cell and tissue processes:
- 2-(3-cyano-6-methoxyquinolin-2-ylthio)-N-(2-methoxy-5-methylphenyl)acetamide results in increased apoptotic process, in Embryonic Structures (PMID 23658603)
- 2-(3-cyano-6-methoxyquinolin-2-ylthio)-N-(2-methoxy-5-methylphenyl)acetamide affects cell division, in Embryonic Structures (PMID 23658603)
- 2-(3-cyano-6-methoxyquinolin-2-ylthio)-N-(2-methoxy-5-methylphenyl)acetamide affects mitotic sister chromatid segregation, in Embryonic Structures (PMID 23658603)
- 2-(3-cyano-6-methoxyquinolin-2-ylthio)-N-(2-methoxy-5-methylphenyl)acetamide results in increased negative regulation of mitotic cell cycle, in Embryonic Structures (PMID 23658603)
